Comparative Transcriptome Analysis Reveals Candidate Genes and Pathways for Potential Branch Growth in Elm (Ulmus pumila) Cultivars
Comparative Transcriptome Analysis Reveals Candidate Genes and Pathways for Potential Branch Growth in Elm (Ulmus pumila) Cultivars. Luoyan Zhang, et al. Biology (Basel). 2022 May;11(5):711. PMC9139171, F6

(a) Illustration of the predicted transcriptional regulating and secondary walls synthesis genes of branch growth in elm. The expression levels (Log2(FC)) of selected differentially expressed genes in fast- and slow-growing cultivars are shown on the right. A red color indicates that the gene is highly expressed in the branch samples. Log2(FC) means Log2() value of fold change for unigenes. (b) The biosynthesis pathway of the general phenylpropanoid and lignin. PAL, phenylalanine ammonia-lyase; TAL, tyrosine ammonia-lyase; C4H, cinnamate 4-hydroxylase; 4CL, 4-coumarate: CoA ligase; CCR, cinnamoyl-CoA reductase; HCT, hydroxycinnamoyl-CoA shikimate/Quinatehydroxycinnamoyltransferase; CCoAOMT, caffeoyl-CoA O-methyltransferase; F5H, ferulate 5-hydroxylase; CSE, caffeoyl shikimate esterase; COMT, caffeic acid O-methyltransferase; CAD, cinnamyl alcohol dehydrogenase. The color of the proteins indicates the expression of their coding genes in fast and slow growing branches: red indicates up-regulated in the four comparisons (F1vS1, F1vS2, F2vS1, F2vS2), orange indicates up-regulated in three comparisons, yellow indicates up-regulated in two comparisons.

Automatic matches of the figure's words to Homo sapiens gene names (unchecked): IRX3
